Bordbar2011_TissueSpecific-Adipocyte_MetabolicNetwork (BioModels MODEL1111070000): Tetrahydrobiopterin
Organism: Homo sapiens
1 reaction and 2 genes.

1. GTP cyclohydrolase I (GTPCI), EC 3.5.4.16
   GTP + H2O -> 2-Amino-4-hydroxy-6-(erythro-1,2,3-trihydroxypropyl)dihydropteridine triphosphate + Formate + H+  (cytoplasm)
   Genes: NM_000161.2 or NM_001024024.1

Genes: NM_000161.2, NM_001024024.1